Text mining of the figure suggests these Homo sapiens genes: MTOR, PLAU, CHEK1, CCNB2, F2, PTPN6, CDC25B, ALOX5, CCNB1, BTK, MMP13, CDK1, PARP1, MMP3, SERPINE1, CDK2, XIAP, CASP3, IL2, CDK4, LCK, BCL2, DNM1, NTRK1, BCL2L1, IL6, TLR4, PTGS2, FYN, MAPK9, SYK, NLRP3, MAP3K14, NGFR, AKT1, RIPK2, MMP1, PLA2G4A, MDM2, JAK1, PLCG1, MCL1, CNR1, MAPK14, CASP1, NOS2, MAPK11, RORC, MAPK10, KDR, ERBB2, HIF1A, PRKCD, PIK3CA, HSP90AA1, STAT1, PTPN11, PTPN2, ITGA4, RELA, STAT6, MAPK3, ITGB2, IGF1R, MMP9, PDGFRB, EGFR, FLT1, PDPK1, PPP2CA, JUN, STAT3, BRAF, HLA-DRB1, TNF, ITGAV, PTPN1, AKT2, ESR1, RPS6KB1, GSK3B, SRC, ESR2, ITGB3, CPT1A, CFTR, HMGCR, EDNRA, HDAC2, CCNA2, HDAC1, HDAC3, FABP1, ABL1, JAK3, MMP2, PRKCA, CYP17A1, ITK, RXRG, INSR, JAK2, RXRA, PIK3CB, RXRB, CCR5, ROCK2, NCOA2, PGR, FABP4

Caption: Results of the Kyoto Encyclopedia of Genes and Genomes (KEGG) pathway analysis. The core targets of the EAdSc component and UC are labeled in red font in the figure, while the targets within the blue hexagonal boxes are the core targets selected for validation in subsequent animal experiments in this study. The signaling pathways obtained by enrichment are presented as circles
Paper: Anti-Ulcerative Colitis Effects and Active Ingredients in Ethyl Acetate Extract from Decoction of Sargentodoxa cuneata. Piao Yu, et al. Molecules. 2023 Nov;28(22). PMC10675221, F2
Pathway figure: Results of the Kyoto Encyclopedia of Genes and Genomes (KEGG) pathway analysis
